Caption: Schematic diagram of the autophagy/p62/ERK/PRR signaling pathway. PRR, (pro)renin receptor. ATG, autophagy-related gene.
Paper: Autophagy upregulates (pro)renin receptor expression via reduction of P62/SQSTM1 and activation of ERK1/2 signaling pathway in podocytes. Caixia Li, et al. Am J Physiol Regul Integr Comp Physiol. 2017 Jul 1;313(1):R58-R64. PMC5538854, F7
Pathway figure: Schematic diagram of the autophagy/p62/ERK/PRR signaling pathway
